Cd40lg (MGI:MGI:88337)
GO-CAM causal activity model. Organism: Mus musculus.

Annotated activities:
- Cd40lg acts causally upstream of or within regulation of immunoglobulin production [direct assay: PMID 12958312]
- Cd40lg acts causally upstream of or within B cell differentiation (results in acquisition of features of B cell) [genetic interaction: PMID 14647274]
- Cd40lg acts causally upstream of or within immunoglobulin production [genetic interaction: PMID 15485634]
Other statements:
- Cd40lg (located in external side of plasma membrane) [direct assay: PMID 17082577]